A KEGG ortholog group

Reactions catalysed:
Succinyl-CoA + NADPH + H+ <=> Succinate semialdehyde + NADP+ + CoA (R09280)

Pathways:
Butanoate metabolism (map00650)
Metabolic pathways (map01100)
Carbon metabolism (map01200)

Functional classification:
Enzymes > 1. Oxidoreductases > 1.2  Acting on the aldehyde or oxo group of donors > 1.2.1  With NAD+ or NADP+ as acceptor > 1.2.1.76  succinate-semialdehyde dehydrogenase (acylating)

Name of this ortholog: succinate-semialdehyde dehydrogenase
KEGG ortholog K18119
Symbol: sucD
EC: 1.2.1.76

References:
Sohling B and Gottschalk G. Molecular analysis of the anaerobic succinate degradation pathway in Clostridium kluyveri. J Bacteriol 178:871-80 (1996) PMID:8550525
Sohling B and Gottschalk G. Purification and characterization of a coenzyme-A-dependent succinate-semialdehyde dehydrogenase from Clostridium kluyveri. Eur J Biochem 212:121-7 (1993) PMID:8444151
